SHH
Organism: Gallus gallus
Protein name: Sonic hedgehog protein

Receptors in cell-cell communication lists:
- BOC: listed by ConnectomeDB2025; inferred from the human pair; PMID 16647304, 17086203
- CDON: listed by ConnectomeDB2025; inferred from the human pair; PMID 16647304, 17086203, 20519495
- GAS1: listed by ConnectomeDB2025; inferred from the human pair; PMID 25535338
- GPC1 (Glypican-1): listed by ConnectomeDB2025; PMID 23931997
- GPC5: listed by ConnectomeDB2025; inferred from the human pair; PMID 21339334
- GPC6: listed by ConnectomeDB2025; inferred from the human pair; PMID 28696225
- HHIP: listed by ConnectomeDB2025; inferred from the human pair; PMID 10050855
- LRP2: listed by ConnectomeDB2025; inferred from the human pair; PMID 22340494
- PTCH1 (Protein patched homolog 1): listed by ConnectomeDB2025; inferred from the human pair; PMID 10050855, 9811851
- PTCH2: listed by ConnectomeDB2025; inferred from the human pair; PMID 9811851